tetrahydropteridine recycling in an organism that the file does not name
Subsystem of OptFlux repository model iCyj826, a genome-scale metabolic model of an organism that the file does not name. It holds 2 reactions and 1 gene.
The model file names no subsystems; reactions are grouped by the subsystem or pathway that their identifiers have in BiGG, VMH, KEGG or MetaCyc, so a group may be only a fragment of its pathway.

1. 5,6,7,8-tetrahydropteridine:NADPH+ oxidoreductase (rxn05088), EC 1.5.1.34
   NADP + Tetrahydropteridine → H+ + NADPH + Dihydropteridine  (cytosol)
   Genes: Cyan7822_2825

2. 5,6,7,8-tetrahydropteridine:NADH+ oxidoreductase (rxn05087), EC 1.5.1.34
   NAD + Tetrahydropteridine → NADH + H+ + Dihydropteridine  (cytosol)
   Genes: Cyan7822_2825